Potential Regulatory Mechanism of lncRNA 122K13.12 and lncRNA 326C3.7 in Ankylosing Spondylitis
The Potential Regulatory Mechanism of lncRNA 122K13.12 and lncRNA 326C3.7 in Ankylosing Spondylitis. Jian-xiong Wang, et al. Front Mol Biosci. 2021;8:745441. PMC8566704, F4

Competing endogenous RNA network in AS. The ceRNA network is based on lncRNA–miRNA–mRNA interactions. Blue represents lncRNAs, green represents miRNAs, yellow represents mRNAs, and red represents the signaling pathway.
